Relations of Homo sapiens GDPD3 in Comparative Toxicogenomics Database, through Pathway Commons
Gene-to-gene relations here were derived automatically, often by joining two papers through a shared chemical. They need not mean that one gene acts on the other.

GDPD3 has its expression controlled by TGFB1 [PMID 30165855].
GDPD3 is affected by 1-[(4-chlorophenyl)-phenylmethyl]-4-methylpiperazine [PMID 15342952]; 1-naphthyl isothiocyanate [PMID 17175557]; 17beta-estradiol [PMID 21185374, 25321415, 30165855, 31614463]; 4,4'-sulfonyldiphenol [PMID 27685785]; Arsenic [PMID 32525701]; CGP 52608 [PMID 28238834]; Citalopram [PMID 17567588]; Citalopram analog [PMID 17567588]; Enterolactone [PMID 19167446]; Lactic Acid [PMID 30851411]; Resveratrol [PMID 19167446]; amiodarone [PMID 17175557, 17567588]; amitriptyline [PMID 15342952, 17175557, 17567588]; aristolochic acid A [PMID 33212167]; benzo[a]pyrene [PMID 27901495]; birabresib [PMID 35486664]; bis(2-chloroethyl) sulfide [PMID 25102026]; calcitriol [PMID 21592394]; chlorpromazine [PMID 15342952, 17175557]; clomipramine [PMID 17175557]; clozapine [PMID 15342952, 17175557]; copper(II) sulfate [PMID 19549813]; cosmetic [PMID 33325755]; coumestrol [PMID 19167446]; cyclosporin A [PMID 25562108].
GDPD3 is affected by doxepin [PMID 17567588]; flame retardant [PMID 33325755]; flecainide [PMID 15342952]; fluoxetine [PMID 17175557, 17567588]; folic acid [PMID 17320366]; haloperidol [PMID 17175557]; hydroquinone [PMID 31256213]; imipramine [PMID 15342952, 17567588]; ketoconazole [PMID 15342952, 17175557]; loratadine [PMID 15342952]; ozone [PMID 35430440]; perfluorooctanoic acid [PMID 33325755]; perhexiline [PMID 15342952, 17175557]; phytoestrogen [PMID 33325755]; plasticiser [PMID 33325755]; polychlorobiphenyl [PMID 21334430]; sertraline [PMID 15342952, 17567588]; sotalol [PMID 17175557]; tamoxifen [PMID 15342952, 17175557, 17567588]; testosterone [PMID 21592394]; testosterone undecanoate [PMID 19074003]; thioridazine [PMID 17175557]; urethane [PMID 28818685]; valproic acid [PMID 17175557, 29154799]; zimeldine [PMID 17175557].
GDPD3 is in a complex with RORA.